Candidate Homo sapiens genes, from OCR of the figure and alias matching: ULK4, ATG101, ATG2A, ATG2B, ULK2, RB1CC1, ULK3, WIPI1, WIPI2, ULK1, ATG13, VMP1, ATG9A, ATG9B, AMBRA1, ATG14, BECN1, NRBF2, PIK3R4, PIK3C3, ZFYVE1, ATG5, ATG16L1, ATG12, ATG16L2, ATG7, ATG10, ATG3, GABARAP, MAP1LC3A, GABARAPL1, MAP1LC3B, GABARAPL2, MAP1LC3B2, GABARAPL3, MAP1LC3C, ATG4A, ATG4B, ATG4C, ATG4D

Caption: . Schematic of autophagy pathway.
Paper: The expression characteristics and prognostic roles of autophagy-related genes in gastric cancer. Mengya Wang, et al. PeerJ. 2021;9:e10814. PMC7866901, F1
Pathway figure: Expression characteristics and prognostic roles of autophagy-related genes in gastric cancer
